N-acetylmuramate degradation in Staphylococcus aureus (strain MSSA476)

Class: Amino-sugar metabolism

Member: N-acetylmuramic acid 6-phosphate etherase, gene murQ (SAS0166), UniProt Q6GCT5, EC 4.2.1.126
  N-acetyl-D-muramate 6-phosphate + H2O = N-acetyl-D-glucosamine 6-phosphate + (R)-lactate [RHEA:26410]
  Evidence for the pathway: by sequence model
